Pathway: p53 signaling pathway
KEGG reference pathway map04115
Class: Cellular Processes > Cell growth and death

p53 activation is induced by a number of stress signals, including DNA damage, oxidative stress and activated oncogenes. The p53 protein is employed as a transcriptional activator of p53-regulated genes. This results in three major outputs; cell cycle arrest, cellular senescence or apoptosis. Other p53-regulated gene functions communicate with adjacent cells, repair the damaged DNA or set up positive and negative feedback loops that enhance or attenuate the functions of the p53 protein and integrate these stress responses with other signal transduction pathways.

Interactions and regulation
ATM activates CHEK2 and TP53 by phosphorylation.
CHEK2 activates TP53 by phosphorylation.
TP53 activates MDM2.
TP53 induces expression of CDKN1A, SFN, RPRM, GADD45, GTSE1, TNFRSF6, LRDD, TNFRSF10A_B, BAX, PMAIP1, TP53I3/EI24, SHISA5, PERP, ZMAT3, SIAH1, IGFBP3, SERPINE1, ADGRB1, KAI1, THBS1, SERPINB5, DDB2, RRM2, SESN1_3/SESN2, PTEN, TSC2, STEAP3, MDM2, RFWD2, RCHY1, CCNG1/CCNG2, PPM1D, TP73, SIVA1, AIFM2 and ZNF385A.
SFN inhibits the complex of CDK1 + CCNB1/CCNB2.
CDKN1A inhibits the complex of CDK4/CDK6 + CCND1/CCND2/CCND3 and the complex of CDK2 + CCNE.
GADD45 inhibits the complex of CDK1 + CCNB1/CCNB2.
TNFRSF10A_B acts indirectly on CASP8.
CASP8 activates CASP3.
SIVA1 inhibits BCL2L1 and BCL2.
BCL2 inhibits BAX.
BCL2L1 inhibits BAX.
SIAH1 acts indirectly on CYC.
CYC activates CASP9.
CASP9 activates CASP3.
IGFBP3 inhibits IGF1.
ATR activates CHEK1 and TP53 by phosphorylation.
CHEK1 activates TP53 by phosphorylation.
CDKN2A inhibits MDM2.
BBC3 induces expression of TP53 and TP53AIP1.
TP53AIP1 acts indirectly on CYC.
BID acts indirectly on CYC.
APAF1 activates CASP9.
MDM4 activates MDM2.
MDM4 inhibits TP53.
PPP1R13L inhibits TP53.

Orthologs on the map
phosphatidylinositol-3,4,5-trisphosphate 3-phosphatase and dual-specificity protein phosphatase PTEN (PTEN, K01110) [EC 3.1.3.16, 3.1.3.48, 3.1.3.67]: human PTEN; budding yeast TEP1
apoptotic protease-activating factor (APAF1, K02084): human APAF1
cyclin-dependent kinase 1 (CDK1, CDC2, K02087) [EC 2.7.11.22, 2.7.11.23]: human CDK1
cyclin-dependent kinase 4 (CDK4, K02089) [EC 2.7.11.22]: human CDK4
cyclin-dependent kinase 6 (CDK6, K02091) [EC 2.7.11.22]: human CDK6
apoptosis regulator BAX (BAX, K02159): human BAX
apoptosis regulator Bcl-2 (BCL2, K02161): human BCL2
caspase 3 (CASP3, K02187) [EC 3.4.22.56]: human CASP3
cyclin-dependent kinase 2 (CDK2, K02206) [EC 2.7.11.22]: human CDK2
serine/threonine-protein kinase CHEK1 (CHEK1, K02216) [EC 2.7.11.1]: human CHEK1; budding yeast CHK1
plasminogen activator inhibitor 1 (SERPINE1, PAI1, K03982): human SERPINE1
tumor necrosis factor receptor superfamily member 6 (TNFRSF6, FAS, K04390): human FAS
caspase 8 (CASP8, K04398) [EC 3.4.22.61]: human CASP8
caspase 9 (CASP9, K04399) [EC 3.4.22.62]: human CASP9
growth arrest and DNA-damage-inducible protein (GADD45, K04402): human GADD45G, GADD45A, GADD45B
tumor protein p53 (TP53, P53, K04451): human TP53
G1/S-specific cyclin-D1 (CCND1, K04503): human CCND1
E3 ubiquitin-protein ligase SIAH1 (SIAH1, K04506) [EC 2.3.2.27]: human SIAH1
Bcl-2-like 1 (apoptosis regulator Bcl-X) (BCL2L1, bcl-xL, K04570): human BCL2L1
adhesion G protein-coupled receptor B1 (ADGRB1, BAI1, K04596): human ADGRB1
tumor necrosis factor receptor superfamily member 10A/B (TNFRSF10A_B, TRAILR1_2, K04722): human TNFRSF10D, TNFRSF10C, TNFRSF10B, TNFRSF10A
BH3 interacting domain death agonist (BID, K04726): human BID
serine-protein kinase ATM (ATM, TEL1, K04728) [EC 2.7.11.1]: human ATM; budding yeast TEL1
insulin-like growth factor 1 (IGF1, K05459): human IGF1
G2/mitotic-specific cyclin-B1 (CCNB1, K05868): human CCNB3, CCNB1, CCNB2
CD82 antigen (KAI1, CD82, K06509): human CD82
cyclin-dependent kinase inhibitor 2A (CDKN2A, P16, K06621): human CDKN2A
cyclin-dependent kinase inhibitor 1A (CDKN1A, P21, K06625): human CDKN1A
G1/S-specific cyclin-E1 (CCNE, K06626): human CCNE1, CCNE2
serine/threonine-protein kinase ATR (ATR, K06640) [EC 2.7.11.1]: human ATR
serine/threonine-protein kinase CHEK2 (CHEK2, K06641) [EC 2.7.11.1]: human CHEK2; budding yeast DUN1
E3 ubiquitin-protein ligase Mdm2 (MDM2, K06643) [EC 2.3.2.27]: human MDM2
stratifin (SFN, K06644): human SFN
tuberous sclerosis 2 (TSC2, K07207): human TSC2
cytochrome c (CYC, K08738): human CYCS; budding yeast CYC7, CYC1
protein Mdm4 (MDM4, MDMX, K10127): human MDM4
reprimo, TP53-dependent G2 arrest mediator candidate (RPRM, K10128): human RPRM
G-2 and S-phase expressed protein 1 (GTSE1, B99, K10129): human GTSE1
leucine-rich repeats and death domain-containing protein (LRDD, PIDD, K10130): human PIDD1
phorbol-12-myristate-13-acetate-induced protein 1 (PMAIP1, NOXA, K10131): human PMAIP1
Bcl-2-binding component 3 (BBC3, PUMA, K10132): human BBC3
NADPH:quinone reductase (TP53I3, PIG3, K10133) [EC 1.6.5.5]: human TP53I3
etoposide-induced 2.4 mRNA (EI24, K10134): human EI24
protein shisa-5 (SHISA5, SCOTIN, K10135): human SHISA5
TP53 apoptosis effector (PERP, K10136): human PERP
zinc finger, matrin type 3 (ZMAT3, K10137): human ZMAT3
insulin-like growth factor-binding protein 3 (IGFBP3, K10138): human IGFBP3
serpin B5 (SERPINB5, K10139): human SERPINB5
DNA damage-binding protein 2 (DDB2, K10140): human DDB2
sestrin 1/3 (SESN1_3, K10141): human SESN3, SESN1, SESN2
metalloreductase STEAP3 (STEAP3, TSAP6, K10142) [EC 1.16.1.-]: human STEAP3
E3 ubiquitin-protein ligase RFWD2 (RFWD2, COP1, K10143) [EC 2.3.2.27]: human COP1
RING finger and CHY zinc finger domain-containing protein 1 (RCHY1, PIRH2, K10144) [EC 2.3.2.27]: human RCHY1
cyclin G1 (CCNG1, K10145): human CCNG1
cyclin G2 (CCNG2, K10146): human CCNG2
protein phosphatase 1D (PPM1D, WIP1, K10147) [EC 3.1.3.16]: human PPM1D
tumor protein p73 (TP73, K10148): human TP73
G1/S-specific cyclin-D2 (CCND2, K10151): human CCND2
G1/S-specific cyclin-D3 (CCND3, K10152): human CCND3
ribonucleoside-diphosphate reductase subunit M2 (RRM2, K10808) [EC 1.17.4.1]: human RRM2B, RRM2; budding yeast RNR4, RNR2
p53-regulated apoptosis-inducing protein 1 (TP53AIP1, K13773): human TP53AIP1
thrombospondin 1 (THBS1, K16857): human THBS1
RAB6-interacting Golgin (GORAB, SCYL1BP1, K19748): human GORAB
sestrin 2 (SESN2, K20394): human SESN2
G2/mitotic-specific cyclin-B2 (CCNB2, K21770): human CCNB2
apoptosis regulatory protein Siva (SIVA1, K22744): human SIVA1
apoptosis-inducing factor 2 (AIFM2, K22745): human AIFM2; budding yeast AIF1
zinc finger protein 385A (ZNF385A, HZF, K26543): human ZNF385A
RelA-associated inhibitor (PPP1R13L, K27356): human PPP1R13L

Related pathways
Cell cycle (map04110)
Apoptosis (map04210)
Cellular senescence (map04218)

References
Levine AJ et al. The P53 pathway: what questions remain to be explored? Cell Death Differ 13:1027-36 (2006) doi:10.1038/sj.cdd.4401910
Harris SL and Levine AJ. The p53 pathway: positive and negative feedback loops. Oncogene 24:2899-908 (2005) doi:10.1038/sj.onc.1208615
Balint E E and Vousden KH. Activation and activities of the p53 tumour suppressor protein. Br J Cancer 85:1813-23 (2001) doi:10.1054/bjoc.2001.2128
Taylor WR and Stark GR. Regulation of the G2/M transition by p53. Oncogene 20:1803-15 (2001) doi:10.1038/sj.onc.1204252
Hofseth LJ et al. p53: 25 years after its discovery. Trends Pharmacol Sci 25:177-81 (2004) doi:10.1016/j.tips.2004.02.009
Pietenpol JA and Stewart ZA. Cell cycle checkpoint signaling: cell cycle arrest versus apoptosis. Toxicology 181-182:475-81 (2002) doi:10.1016/S0300-483X(02)00460-2
Tokino T and Nakamura Y. The role of p53-target genes in human cancer. Crit Rev Oncol Hematol 33:1-6 (2000) doi:10.1016/S1040-8428(99)00051-7
Hermeking H and Benzinger A. 14-3-3 proteins in cell cycle regulation. Semin Cancer Biol 16:183-92 (2006) doi:10.1016/j.semcancer.2006.03.002
Sherr CJ. Divorcing ARF and p53: an unsettled case. Nat Rev Cancer 6:663-73 (2006) doi:10.1038/nrc1954
Feng Z et al. The regulation of AMPK beta1, TSC2, and PTEN expression by p53: stress, cell and tissue specificity, and the role of these gene products in modulating the IGF-1-AKT-mTOR pathways. Cancer Res 67:3043-53 (2007) doi:10.1158/0008-5472.CAN-06-4149
Resnick-Silverman L and Manfredi JJ. Two Faces of SIVA. Cancer Discov 5:581-3 (2015) doi:10.1158/2159-8290.CD-15-0484
Resch U et al. Siva1 is a XIAP-interacting protein that balances NFkappaB and JNK signalling to promote apoptosis. J Cell Sci 122:2651-61 (2009) doi:10.1242/jcs.049940
Barkinge JL et al. The p53-induced Siva-1 plays a significant role in cisplatin-mediated apoptosis. J Carcinog 8:2 (2009) doi:10.4103/1477-3163.45389
Ohiro Y et al. A novel p53-inducible apoptogenic gene, PRG3, encodes a homologue of the apoptosis-inducing factor (AIF). FEBS Lett 524:163-71 (2002) doi:10.1016/S0014-5793(02)03049-1
Hu Y et al. Caspase cleavage of iASPP potentiates its ability to inhibit p53 and NF-kappaB. Oncotarget 6:42478-90 (2015) doi:10.18632/oncotarget.6478
PubMed ids linked to this entry: 10714958, 11313928, 11747320, 12135761, 12505356, 15116721, 15838523, 16557269, 16697662, 16915296, 17409411, 19240372, 19584092, 26037915, 26646590
